Reaction catalysed:
- a long-chain primary fatty alcohol + O2 = a long-chain fatty aldehyde + H2O2
Rhea reactions: a long-chain primary fatty alcohol + O2 = a long-chain fatty aldehyde + H2O2 (RHEA:22756); dodecan-1-ol + O2 = dodecanal + H2O2 (RHEA:69484)
Cofactors recorded on its proteins: FAD (1)
Pathways recorded on its proteins:
- Lipid metabolism; fatty acid metabolism (1)

Swiss-Prot proteins (7 in 3 organisms):
- Arabidopsis thaliana (Mouse-ear cress): FAO1 (Q9ZWB9), FAO3 (Q9LW56), FAO4A (O65709), FAO4B (Q94BP3)
- Lotus japonicus (Lotus corniculatus var. japonicus): FAO1 (B5WWZ8), FAO2 (B5WWZ9)
- Uncultured marine euryarchaeote: A0A075HNX4

This is EC 1.1.3.20, long-chain-alcohol oxidase.
Class: Oxidoreductases (EC 1.-.-.-) > Acting on the CH-OH group of donors (EC 1.1.-.-) > With oxygen as acceptor (EC 1.1.3.-)
Comments:
- Oxidizes long-chain fatty alcohols; best substrate is dodecyl alcohol.
